Organism: Homo sapiens
Source: UniProt tissue, tissue

Members (3):
BAX, NDOR1, NPW

Category: Lymphoblastic leukemia